Curated chemical-gene interactions, Comparative Toxicogenomics Database
Organism: organism not stated

The compound results in decreased activity of protein:
- DUSP1 (PMID 16765938)

Interactions in context:
- CYP3A4 protein results in increased hydroxylation of the compound (PMID 19879934)

Effects on cell and tissue processes:
- the compound results in increased negative regulation of cell population proliferation, in Cell Line, Tumor (PMID 12533674)

Compound: triptolide (MeSH C001899)
